# angiopoietin
Organism: Homo sapiens
Source: HGNC, functional category of intercellular communication
Parent category: ligand

Members (8):
1. ANGPTL1, ANGPTL2, ANGPTL3, ANGPTL4, ANGPTL5, ANGPTL6, ANGPTL7, ANGPTL8